MNXR160615: Poly 3 hydroxyalkanoate polymerase

Reaction: C60 Medium chain length aliphatic Polyhydroxyalkanoate (MNXM1092049) + CoA (MNXM727276) = Pre existent Polyhydroxyalkanoate granule (MNXM1092425) + (R)-Hydroxyhexanoyl-CoA (MNXM4929)
Not balanced or not checked.

The same reaction in each source database:
- BiGG PHAP2C60 (Poly 3 hydroxyalkanoate polymerase): Coenzyme A + C60 Medium chain length aliphatic Polyhydroxyalkanoate = (R)-Hydroxyhexanoyl-CoA + Pre existent Polyhydroxyalkanoate granule
